Organism: Ruegeria pomeroyi (strain ATCC 700808 / DSM 15171 / DSS-3) (Silicibacter pomeroyi)

Sub-pathway: phosphatidylethanolamine from CDP-diacylglycerol
Step 2 of 2: Phosphatidylserine decarboxylase proenzyme, gene psd (SPOA0292), UniProt Q5LKT7, EC 4.1.1.65
  a 1,2-diacyl-sn-glycero-3-phospho-L-serine + H(+) = a 1,2-diacyl-sn-glycero-3-phosphoethanolamine + CO2 [RHEA:20828]
  Cofactors: pyruvate
  Location: Cell membrane; Peripheral membrane protein
  Function: Catalyzes the formation of phosphatidylethanolamine (PtdEtn) from phosphatidylserine (PtdSer).
  Evidence for the pathway: by sequence model

Pathway: phosphatidylethanolamine biosynthesis (phospholipid metabolism) in Ruegeria pomeroyi (strain ATCC 700808 / DSM 15171 / DSS-3) (Silicibacter pomeroyi).
